Data on one enzyme class from the literature (BRENDA)

Natural substrates and products:
- geranylgeranyl diphosphate -> isoelisabethatriene + diphosphate; Streptomyces clavuligerus [Rinkel 2017]

Substrates and products:
- geranylgeranyl diphosphate -> hydropyrene + hydropyrenol + isoelisabethatriene A + isoelisabethatriene B + diphosphate; Antillogorgia elisabethae, Streptomyces clavuligerus [Zev 2022, Ringel 2020]

Function:
- metabolism (in wild-type, there is a great thermodynamic preference for hydropyrene and hydropyrenol formation. The synthesis of the isoelisabethatriene byproducts is under kinetic control. to IEs A and B as well as hydropyrene and hydropyrenol. In the reactions generating isoelisabethatrienes there is an exchange of two pi-bonds for sigma-bonds, resulting in a total exergonicity of -34.4 and -35.9 kcal/mol, respectively. The reactions to hydropyrene and hydropyrol replace four pi-bonds for sigma-bonds and share a common final carbocation, the exergonicity is -62.8 kcal/mol. These values reflect the energetics of exchanging pi-bonds for sigma-bonds); Antillogorgia elisabethae [Zev 2022]

Variants:
- A79F (inactive); Streptomyces clavuligerus [Ringel 2020]
- G182A (mutant displays an altered product spectrum); Streptomyces clavuligerus [Ringel 2020]
- G182F (mutant displays an altered product spectrum); Streptomyces clavuligerus [Ringel 2020]
- G182K (mutation does not affect the product spectrum); Streptomyces clavuligerus [Ringel 2020]
- H184A (mutant displays an altered product spectrum); Streptomyces clavuligerus [Ringel 2020]
- H184F (mutant displays an altered product spectrum); Streptomyces clavuligerus [Ringel 2020]
- L54A (inactive); Streptomyces clavuligerus [Ringel 2020]
- M188A (inactive); Streptomyces clavuligerus [Ringel 2020]
- M188G (inactive); Streptomyces clavuligerus [Ringel 2020]
- M188K (inactive); Streptomyces clavuligerus [Ringel 2020]
- M188Y (inactive); Streptomyces clavuligerus [Ringel 2020]
- M300G (inactive); Streptomyces clavuligerus [Ringel 2020]
- M300I (mutant displays an altered product spectrum with decrease in isoelisabethatriene A production and a concomitant increase in isoelisabethatriene B); Streptomyces clavuligerus [Ringel 2020]
- M304C (mutant displays an altered product spectrum with decrease in isoelisabethatriene A production and a concomitant increase in isoelisabethatriene B); Streptomyces clavuligerus [Ringel 2020]
- M304D (inactive); Streptomyces clavuligerus [Ringel 2020]
- M71G (inactive); Streptomyces clavuligerus [Ringel 2020]
- M71P (inactive); Streptomyces clavuligerus [Ringel 2020]
- M71R (inactive); Streptomyces clavuligerus [Ringel 2020]
- M71Y (mutant displays a significantly enhanced yield of isoelisabethatriene A and B, with a concomitant reduction in hydroperene and hydropyrol production); Streptomyces clavuligerus [Ringel 2020]
- M75F (mutant displays a significantly enhanced yield of isoelisabethatriene A and B, with a concomitant reduction in hydroperene and hydropyrol production. M75F shows the highest isoelisabethatriene B yield observed); Streptomyces clavuligerus [Ringel 2020]
- M75L (mutant displays a significantly enhanced yield of isoelisabethatriene A and B, with a concomitant reduction in hydroperene and hydropyrol production. M75L shows the highest isoelisabethatriene A yield observed); Streptomyces clavuligerus [Ringel 2020]
- M75L (mutation diverts the product distribution towards isoelisabethatrienes A and B); Antillogorgia elisabethae [Zev 2022]
- R179A (inactive); Streptomyces clavuligerus [Ringel 2020]
- R313A (inactive); Streptomyces clavuligerus [Ringel 2020]
- W307A (inactive); Streptomyces clavuligerus [Ringel 2020]
- W307F (mutation does not affect the product spectrum); Streptomyces clavuligerus [Ringel 2020]
- W307G (inactive); Streptomyces clavuligerus [Ringel 2020]
- Y153A (mutation does not affect the product spectrum); Streptomyces clavuligerus [Ringel 2020]
- Y153F (mutation does not affect the product spectrum); Streptomyces clavuligerus [Ringel 2020]
- Y153R (inactive); Streptomyces clavuligerus [Ringel 2020]
- Y58A (inactive); Streptomyces clavuligerus [Ringel 2020]
- Y78A (inactive); Streptomyces clavuligerus [Ringel 2020]

Cloning:
- expressed in Escherichia coli; Streptomyces clavuligerus [Rinkel 2017]

Application:
- synthesis (expression in Escherichia coli host gives a total terpene yield of mutant M75L of 41.91 mg/. Lipase catalysed chemo-enzymatic oxidation differentially transforms the isomers isoelisabethatriene A and B to the advanced pseudopterosin precursor erogorgiaene (yield: 69%) and the compound 1R-epoxy-elisabetha-5,14-diene (yield: 41%), respectively); Streptomyces clavuligerus [Ringel 2020]

Enzyme: EC 4.2.3.203: isoelisabethatriene synthase.
Protein:
- Streptomyces clavuligerus, Antillogorgia elisabethae [Rinkel 2017, Zev 2022, Ringel 2020]
Names used:
- HPS; Streptomyces clavuligerus [Rinkel 2017]
- TPS5; Streptomyces clavuligerus [Ringel 2020]

References:
[Rinkel 2017] Rinkel, J.; Rabe, P.; Chen, X.; Koellner, T.G.; Chen, F.; Dickschat, J.S. Mechanisms of the diterpene cyclases beta-pinacene synthase from Dictyostelium discoideum and hydropyrene synthase from Streptomyces clavuligerus (2017), Chemistry, 23, 10501-10505 .
[Zev 2022] Zev, S.; Ringel, M.; Driller, R.; Loll, B.; Brueck, T.; Major, D.T. Understanding the competing pathways leading to hydropyrene and isoelisabethatriene (2022), Beilstein J. Org. Chem., 18, 972-978.
[Ringel 2020] Ringel, M.; Reinbold, M.; Hirte, M.; Haack, M.; Huber, C.; Eisenreich, W.; Masri, M.; Schenk, G.; Guddat, L.; Loll, B.; Kerr, R.; Garbe, D.; Brueck, T. Towards a sustainable generation of pseudopterosin-type bioactives (2020), Green Chem., 22, 6033-6046.